8-Amino-3,8-dideoxy-D-manno-octulosonate
KEGG compound C21333
Also called: Kdo8N

## Properties
Formula: C8H15NO7
Exact mass: 237.0849
Mol weight: 237.21

## Reactions
8-Amino-3,8-dideoxy-D-manno-octulosonate + 2-Oxoglutarate <=> 8-Dehydro-3-deoxy-D-manno-octulosonate + L-Glutamate (R11395, EC 2.6.1.109)
CTP + 8-Amino-3,8-dideoxy-D-manno-octulosonate <=> Diphosphate + CMP-8-amino-3,8-dideoxy-beta-D-manno-octulosonate (R11396, EC 2.7.7.90)

## Cross-references
PubChem: 319075057
ChEBI: 190394
